EC 1.13.11.18, sulfur dioxygenase (SABIO-RK enzyme)
Other names: S-sulfanylglutathione:oxygen oxidoreductase; sulfur oxygenase; sulfur:oxygen oxidoreductase
Class: Oxidoreductases > Acting on single donors with incorporation of molecular oxygen > With incorporation of two atoms of oxygen

Reactions measured:
- H2O + O2 + Sulfur <-> Sulfite
- H2O + O2 + S-Sulfanylglutathione <-> 2 H+ + Reduced glutathione + Sulfite